Local chromatin changes at heterochromatic DSBs
Multi-scale dynamics of heterochromatin repair. Chiara Merigliano, et al. Curr Opin Genet Dev. ;71:206-215. PMC9388045, F2

Heterochromatin undergoes local changes that facilitate DSB repair. Chromatin remodeling and relaxation are orchestrated by chromatin modifiers, including Kap1 and HELLS in human cells, and Kdm4A in Drosophila. Histone modifications occurring in heterochromatin include: i) phosphorylation of H2A variants by checkpoint kinases, including the heterochromatin-specific H2A.W.7 variant in Arabidopsis; and ii) increased H3K9me1 and H3K56me1. H1 histone loss occurs in response to 405 nm or UV-laser treatments, and might similarly promote DSB repair. HP1 reduction at the repair sites could also facilitate chromatin loosening and repair progression. These local changes might facilitate HR repair by promoting the recruitment of repair factors, affecting repair pathway choice, and increasing dynamics, thus promoting repair progression.

Possible Mus musculus genes, matched automatically to the figure's text: H3, H2ax, Hells, H1
